Gria1: innate immunity interactions
Curated in InnateDB. Organism: Mus musculus.

Grik1 interacts with Gria1 (physical association). coimmunoprecipitation, epithelial cell, embryonic kidney cell line, PMID 27392515
Nfe2l2 interacts with Gria1 (physical association; Gria1 dna). electrophoretic mobility supershift assay, neuroblast, neuroblastoma cell line, PMID 25245478
Pin1 interacts with Gria1 (physical association). anti bait coimmunoprecipitation, hippocampus, PMID 28239767
SQSTM1 interacts with Gria1 (physical association). anti tag coimmunoprecipitation, epithelial cell, embryonic kidney cell line, PMID 19004011
Sqstm1 interacts with Gria1 (physical association). coimmunoprecipitation, brain, PMID 19004011; affinity chromatography technology, PMID 19004011
Zfp322a interacts with Gria1 (physical association; Gria1 dna). chromatin immunoprecipitation array, embryonic stem cell line, PMID 24550733